Automatic matches of the figure's words to Homo sapiens gene names (unchecked): MYB, CLOCK, ERF, CAMTA1

Caption: Schematic of the early ATL80-dependent response to WDS and its presumed function in retrograde signaling pathways. The ATL80 response to WDS is depicted in two columns: one representing the condition before stress (0 min, light colors), and the other showing the response after 15 to 120 min following stress (darker colors). Upregulation and downregulation events are indicated by yellow and violet arrows, respectively. GO classes, categories, or individual genes are denoted. Below this representation, we illustrate the expression patterns of ATL80 along with other PRGs. We postulate that CAMTA TFs are involved in regulating the expression of this set of PRGs. On the right side of the figure, we outline the basic retrograde signaling pathways. The pathway triggered by H-light exposure involves the translocation of triose phosphate, a product of the Calvin-Benson cycle, from the chloroplast through a triose phosphate translocator (TPT). This process activates the kinase MPK6 and ERF/AP2 TFs. The GUN1–HSC70 complex initiates signaling, which is mediated by cytosolic chaperones HSP90 and HSP70. The PAP-SAL1 signaling pathway responds to drought and H-light stress [90]. We have encircled components that were both detected as DEGs in our ATL80 transcriptome and are involved in retrograde signaling with a cloud shape (ERF/AP2 and proteins associated with folding/refolding/HSP90/HSP70). We hypothesize that one or more components of the retrograde signaling pathways (highlighted in light gray) serve as targets for degradation by ATL80, indicated by the arrow pointing toward the shaded region, functioning as an alarm signal
Paper: Modulation of early gene expression responses to water deprivation stress by the E3 ubiquitin ligase ATL80: implications for retrograde signaling interplay. Manuel Méndez-Gómez, et al. BMC Plant Biol. 2024;24(NA). PMC10921668, F8
Pathway figure: The early ATL80-dependent response to WDS and its presumed function in retrograde signaling pathways
